Operon: rhlE
Organism: Escherichia coli K-12 MG1655
Source: RegulonDB 14.5
Location: 830872-832236, forward strand
Promoter sequences: the transcription start is the capital letter

Genes in order:
1. rhlE (b0797): ATP-dependent RNA helicase RhlE

Transcription units:
- rhlE; activated by CecR. Weak evidence.
